# Hashish Abuse
Organism: Homo sapiens
Source: DisGeNet, disease

Members (10):
ABCB1, AKT1, APOL2, CALM1, CALM2, CAMK2B, CNR1, FDFT1, GCC1, SCARB1